Heterotrimeric GTP-binding protein coupled receptor signaling pathway (through G alpha i, adenylate cyclase and cAMP) ( GPCR signaling (G alpha i) ) (part 11 of 13)
Source: INOH, through Pathway Commons. Organism: Homo sapiens.
These relations were computed from reaction records, so a cited paper may support only one of the underlying steps. Where INOH names a whole class, such as kinases, every member is listed, tested or not.

Relations between its molecules:
- Found in complexes with one another: GRM2, SST [PMID 14734786].
- Found in complexes with one another: GRM2, TAC1 [PMID 14734786].
- Found in complexes with one another: GRM2, TAC3 [PMID 14734786].
- Found in complexes with one another: GRM2, TGFA [PMID 14734786].
- Found in complexes with one another: GRM2, TGFB1 [PMID 14734786].
- Found in complexes with one another: GRM2, TGFB2 [PMID 14734786].
- Found in complexes with one another: GRM2, TGFB3 [PMID 14734786].
- Found in complexes with one another: GRM2, THPO [PMID 14734786].
- Found in complexes with one another: GRM2, TNF [PMID 14734786].
- Found in complexes with one another: GRM2, TNFSF10 [PMID 14734786].
- Found in complexes with one another: GRM2, TRH [PMID 14734786].
- Found in complexes with one another: GRM2, TSHB [PMID 14734786].
- Found in complexes with one another: GRM2, TXLNA [PMID 14734786].
- Found in complexes with one another: GRM2, VEGFA [PMID 14734786].
- Found in complexes with one another: GRM2, VEGFB [PMID 14734786].
- Found in complexes with one another: GRM2, VEGFC [PMID 14734786].
- Found in complexes with one another: GRM2, VEGFD [PMID 14734786].
- Found in complexes with one another: GRM2, VIP [PMID 14734786].
- Found in complexes with one another: GRM2, WNT1 [PMID 14734786].
- Found in complexes with one another: GRM2, WNT10A [PMID 14734786].
- Found in complexes with one another: GRM2, WNT10B [PMID 14734786].
- Found in complexes with one another: GRM2, WNT11 [PMID 14734786].
- Found in complexes with one another: GRM2, WNT16 [PMID 14734786].
- Found in complexes with one another: GRM2, WNT2 [PMID 14734786].
- Found in complexes with one another: GRM2, WNT2B [PMID 14734786].
- Found in complexes with one another: GRM2, WNT3 [PMID 14734786].
- Found in complexes with one another: GRM2, WNT3A [PMID 14734786].
- Found in complexes with one another: GRM2, WNT4 [PMID 14734786].
- Found in complexes with one another: GRM2, WNT5A [PMID 14734786].
- Found in complexes with one another: GRM2, WNT5B [PMID 14734786].
- Found in complexes with one another: GRM2, WNT6 [PMID 14734786].
- Found in complexes with one another: GRM2, WNT7A [PMID 14734786].
- Found in complexes with one another: GRM2, WNT7B [PMID 14734786].
- Found in complexes with one another: GRM2, WNT8A [PMID 14734786].
- Found in complexes with one another: GRM2, WNT8B [PMID 14734786].
- Found in complexes with one another: GRM2, WNT9A [PMID 14734786].
- Found in complexes with one another: GRM2, WNT9B [PMID 14734786].
- Found in complexes with one another: GNAI1, GNB3, GNGT2, GRM3 [PMID 14734786].
- Found in complexes with one another: GNAI2, GNB5, GRM3 [PMID 14734786].
- Found in complexes with one another: AGT, GRM3 [PMID 14734786].
- Found in complexes with one another: AREG, GRM3 [PMID 14734786].
- Found in complexes with one another: AVP, GRM3 [PMID 14734786].
- Found in complexes with one another: BDNF, GRM3 [PMID 14734786].
- Found in complexes with one another: BMP10, GRM3 [PMID 14734786].
- Found in complexes with one another: BMP15, GRM3 [PMID 14734786].
- Found in complexes with one another: BMP2, GRM3 [PMID 14734786].
- Found in complexes with one another: BMP3, GRM3 [PMID 14734786].
- Found in complexes with one another: BMP4, GRM3 [PMID 14734786].
- Found in complexes with one another: BMP5, GRM3 [PMID 14734786].
- Found in complexes with one another: BMP6, GRM3 [PMID 14734786].
- Found in complexes with one another: BMP7, GRM3 [PMID 14734786].
- Found in complexes with one another: BMP8B, GRM3 [PMID 14734786].
- Found in complexes with one another: BTC, GRM3 [PMID 14734786].
- Found in complexes with one another: CALCA, GRM3 [PMID 14734786].
- Found in complexes with one another: CALCB, GRM3 [PMID 14734786].
- Found in complexes with one another: CCK, GRM3 [PMID 14734786].
- Found in complexes with one another: CD40LG, GRM3 [PMID 14734786].
- Found in complexes with one another: CD80, GRM3 [PMID 14734786].
- Found in complexes with one another: CD86, GRM3 [PMID 14734786].
- Found in complexes with one another: CGA, GRM3 [PMID 14734786].
- Found in complexes with one another: CRH, GRM3 [PMID 14734786].
- Found in complexes with one another: CSF2, GRM3 [PMID 14734786].
- Found in complexes with one another: CSF3, GRM3 [PMID 14734786].
- Found in complexes with one another: CXCL8, GRM3 [PMID 14734786].
- Found in complexes with one another: DBI, GRM3 [PMID 14734786].
- Found in complexes with one another: DHH, GRM3 [PMID 14734786].
- Found in complexes with one another: DLL1, GRM3 [PMID 14734786].
- Found in complexes with one another: DLL3, GRM3 [PMID 14734786].
- Found in complexes with one another: DLL4, GRM3 [PMID 14734786].
- Found in complexes with one another: EDN1, GRM3 [PMID 14734786].
- Found in complexes with one another: EDN2, GRM3 [PMID 14734786].
- Found in complexes with one another: EDN3, GRM3 [PMID 14734786].
- Found in complexes with one another: EGF, GRM3 [PMID 14734786].
- Found in complexes with one another: EPO, GRM3 [PMID 14734786].
- Found in complexes with one another: EREG, GRM3 [PMID 14734786].
- Found in complexes with one another: FASLG, GRM3 [PMID 14734786].
- Found in complexes with one another: FGF1, GRM3 [PMID 14734786].
- Found in complexes with one another: FGF10, GRM3 [PMID 14734786].
- Found in complexes with one another: FGF11, GRM3 [PMID 14734786].
- Found in complexes with one another: FGF13, GRM3 [PMID 14734786].
- Found in complexes with one another: FGF14, GRM3 [PMID 14734786].
- Found in complexes with one another: FGF16, GRM3 [PMID 14734786].
- Found in complexes with one another: FGF17, GRM3 [PMID 14734786].
- Found in complexes with one another: FGF18, GRM3 [PMID 14734786].
- Found in complexes with one another: FGF19, GRM3 [PMID 14734786].
- Found in complexes with one another: FGF2, GRM3 [PMID 14734786].
- Found in complexes with one another: FGF20, GRM3 [PMID 14734786].
- Found in complexes with one another: FGF21, GRM3 [PMID 14734786].
- Found in complexes with one another: FGF22, GRM3 [PMID 14734786].
- Found in complexes with one another: FGF23, GRM3 [PMID 14734786].
- Found in complexes with one another: FGF3, GRM3 [PMID 14734786].
- Found in complexes with one another: FGF4, GRM3 [PMID 14734786].
- Found in complexes with one another: FGF5, GRM3 [PMID 14734786].
- Found in complexes with one another: FGF6, GRM3 [PMID 14734786].
- Found in complexes with one another: FGF7, GRM3 [PMID 14734786].
- Found in complexes with one another: FGF8, GRM3 [PMID 14734786].
- Found in complexes with one another: FGF9, GRM3 [PMID 14734786].
- Found in complexes with one another: FSHB, GRM3 [PMID 14734786].
- Found in complexes with one another: GAL, GRM3 [PMID 14734786].
- Found in complexes with one another: GAST, GRM3 [PMID 14734786].
- Found in complexes with one another: GCG, GRM3 [PMID 14734786].
- Found in complexes with one another: GDF10, GRM3 [PMID 14734786].
- Found in complexes with one another: GDF11, GRM3 [PMID 14734786].
- Found in complexes with one another: GDF2, GRM3 [PMID 14734786].
- Found in complexes with one another: GDF3, GRM3 [PMID 14734786].
- Found in complexes with one another: GDF5, GRM3 [PMID 14734786].
- Found in complexes with one another: GDF6, GRM3 [PMID 14734786].
- Found in complexes with one another: GDF7, GRM3 [PMID 14734786].
- Found in complexes with one another: GDF9, GRM3 [PMID 14734786].
- Found in complexes with one another: GDNF, GRM3 [PMID 14734786].
- Found in complexes with one another: GH1, GRM3 [PMID 14734786].
- Found in complexes with one another: GHRH, GRM3 [PMID 14734786].
- Found in complexes with one another: GIP, GRM3 [PMID 14734786].
- Found in complexes with one another: GNRH1, GRM3 [PMID 14734786].
- Found in complexes with one another: GRM3, GRP [PMID 14734786].
- Found in complexes with one another: GRM3, HBEGF [PMID 14734786].
- Found in complexes with one another: GRM3, HGF [PMID 14734786].
- Found in complexes with one another: GRM3, IFNA1 [PMID 14734786].
- Found in complexes with one another: GRM3, IFNA10 [PMID 14734786].
- Found in complexes with one another: GRM3, IFNA13 [PMID 14734786].
- Found in complexes with one another: GRM3, IFNA14 [PMID 14734786].
- Found in complexes with one another: GRM3, IFNA16 [PMID 14734786].
- Found in complexes with one another: GRM3, IFNA17 [PMID 14734786].
- Found in complexes with one another: GRM3, IFNA2 [PMID 14734786].
- Found in complexes with one another: GRM3, IFNA21 [PMID 14734786].
- Found in complexes with one another: GRM3, IFNA4 [PMID 14734786].
- Found in complexes with one another: GRM3, IFNA5 [PMID 14734786].
- Found in complexes with one another: GRM3, IFNA6 [PMID 14734786].
- Found in complexes with one another: GRM3, IFNA7 [PMID 14734786].
- Found in complexes with one another: GRM3, IFNA8 [PMID 14734786].
- Found in complexes with one another: GRM3, IFNB1 [PMID 14734786].
- Found in complexes with one another: GRM3, IFNG [PMID 14734786].
- Found in complexes with one another: GRM3, IFNW1 [PMID 14734786].
- Found in complexes with one another: GRM3, IGF1 [PMID 14734786].
- Found in complexes with one another: GRM3, IGF2 [PMID 14734786].
- Found in complexes with one another: GRM3, IHH [PMID 14734786].
- Found in complexes with one another: GRM3, IL10 [PMID 14734786].
- Found in complexes with one another: GRM3, IL11 [PMID 14734786].
- Found in complexes with one another: GRM3, IL12A [PMID 14734786].
- Found in complexes with one another: GRM3, IL12B [PMID 14734786].
- Found in complexes with one another: GRM3, IL13 [PMID 14734786].
- Found in complexes with one another: GRM3, IL15 [PMID 14734786].
- Found in complexes with one another: GRM3, IL16 [PMID 14734786].
- Found in complexes with one another: GRM3, IL17A [PMID 14734786].
- Found in complexes with one another: GRM3, IL18 [PMID 14734786].
- Found in complexes with one another: GRM3, IL1A [PMID 14734786].
- Found in complexes with one another: GRM3, IL1B [PMID 14734786].
- Found in complexes with one another: GRM3, IL3 [PMID 14734786].
- Found in complexes with one another: GRM3, IL4 [PMID 14734786].
- Found in complexes with one another: GRM3, IL5 [PMID 14734786].
- Found in complexes with one another: GRM3, IL6 [PMID 14734786].
- Found in complexes with one another: GRM3, IL7 [PMID 14734786].
- Found in complexes with one another: GRM3, IL9 [PMID 14734786].
- Found in complexes with one another: GRM3, INHA [PMID 14734786].
- Found in complexes with one another: GRM3, INHBA [PMID 14734786].
- Found in complexes with one another: GRM3, INHBB [PMID 14734786].
- Found in complexes with one another: GRM3, INHBC [PMID 14734786].
- Found in complexes with one another: GRM3, INHBE [PMID 14734786].
- Found in complexes with one another: GRM3, INS [PMID 14734786].
- Found in complexes with one another: GRM3, JAG1 [PMID 14734786].
- Found in complexes with one another: GRM3, JAG2 [PMID 14734786].
- Found in complexes with one another: GRM3, KITLG [PMID 14734786].
- Found in complexes with one another: GRM3, KNG1 [PMID 14734786].
- Found in complexes with one another: GRM3, LEP [PMID 14734786].
- Found in complexes with one another: GRM3, LHB [PMID 14734786].
- Found in complexes with one another: GRM3, LIF [PMID 14734786].
- Found in complexes with one another: GRM3, LTA [PMID 14734786].
- Found in complexes with one another: GRM3, MLN [PMID 14734786].
- Found in complexes with one another: GRM3, MSTN [PMID 14734786].
- Found in complexes with one another: GRM3, NDP [PMID 14734786].
- Found in complexes with one another: GRM3, NGF [PMID 14734786].
- Found in complexes with one another: GRM3, NODAL [PMID 14734786].
- Found in complexes with one another: GRM3, NPPA [PMID 14734786].
- Found in complexes with one another: GRM3, NPY [PMID 14734786].
- Found in complexes with one another: GRM3, NRG1 [PMID 14734786].
- Found in complexes with one another: GRM3, NRG2 [PMID 14734786].
- Found in complexes with one another: GRM3, NRG3 [PMID 14734786].
- Found in complexes with one another: GRM3, NRG4 [PMID 14734786].
- Found in complexes with one another: GRM3, NTF3 [PMID 14734786].
- Found in complexes with one another: GRM3, NTF4 [PMID 14734786].
- Found in complexes with one another: GRM3, OXT [PMID 14734786].
- Found in complexes with one another: GRM3, PDGFA [PMID 14734786].
- Found in complexes with one another: GRM3, PDGFB [PMID 14734786].
- Found in complexes with one another: GRM3, POMC [PMID 14734786].
- Found in complexes with one another: GRM3, PPY [PMID 14734786].
- Found in complexes with one another: GRM3, PRL [PMID 14734786].
- Found in complexes with one another: GRM3, PRLH [PMID 14734786].
- Found in complexes with one another: GRM3, PYY [PMID 14734786].
- Found in complexes with one another: GRM3, SCT [PMID 14734786].
- Found in complexes with one another: GRM3, SHH [PMID 14734786].
- Found in complexes with one another: GRM3, SST [PMID 14734786].
- Found in complexes with one another: GRM3, TAC1 [PMID 14734786].
- Found in complexes with one another: GRM3, TAC3 [PMID 14734786].
- Found in complexes with one another: GRM3, TGFA [PMID 14734786].
- Found in complexes with one another: GRM3, TGFB1 [PMID 14734786].
- Found in complexes with one another: GRM3, TGFB2 [PMID 14734786].
- Found in complexes with one another: GRM3, TGFB3 [PMID 14734786].
- Found in complexes with one another: GRM3, THPO [PMID 14734786].
- Found in complexes with one another: GRM3, TNF [PMID 14734786].
- Found in complexes with one another: GRM3, TNFSF10 [PMID 14734786].
- Found in complexes with one another: GRM3, TRH [PMID 14734786].
- Found in complexes with one another: GRM3, TSHB [PMID 14734786].
- Found in complexes with one another: GRM3, TXLNA [PMID 14734786].
- Found in complexes with one another: GRM3, VEGFA [PMID 14734786].
- Found in complexes with one another: GRM3, VEGFB [PMID 14734786].
- Found in complexes with one another: GRM3, VEGFC [PMID 14734786].
- Found in complexes with one another: GRM3, VEGFD [PMID 14734786].
- Found in complexes with one another: GRM3, VIP [PMID 14734786].
- Found in complexes with one another: GRM3, WNT1 [PMID 14734786].
- Found in complexes with one another: GRM3, WNT10A [PMID 14734786].
- Found in complexes with one another: GRM3, WNT10B [PMID 14734786].
- Found in complexes with one another: GRM3, WNT11 [PMID 14734786].
- Found in complexes with one another: GRM3, WNT16 [PMID 14734786].
- Found in complexes with one another: GRM3, WNT2 [PMID 14734786].
- Found in complexes with one another: GRM3, WNT2B [PMID 14734786].
- Found in complexes with one another: GRM3, WNT3 [PMID 14734786].
- Found in complexes with one another: GRM3, WNT3A [PMID 14734786].
- Found in complexes with one another: GRM3, WNT4 [PMID 14734786].
- Found in complexes with one another: GRM3, WNT5A [PMID 14734786].
- Found in complexes with one another: GRM3, WNT5B [PMID 14734786].
- Found in complexes with one another: GRM3, WNT6 [PMID 14734786].
- Found in complexes with one another: GRM3, WNT7A [PMID 14734786].
- Found in complexes with one another: GRM3, WNT7B [PMID 14734786].
- Found in complexes with one another: GRM3, WNT8A [PMID 14734786].
- Found in complexes with one another: GRM3, WNT8B [PMID 14734786].
- Found in complexes with one another: GRM3, WNT9A [PMID 14734786].
- Found in complexes with one another: GRM3, WNT9B [PMID 14734786].
- Found in complexes with one another: GNAI1, GNB3, GNGT2, GRM4 [PMID 14734786].
- Found in complexes with one another: GNAI2, GNB5, GRM4 [PMID 14734786].
- Found in complexes with one another: AGT, GRM4 [PMID 14734786].
- Found in complexes with one another: AREG, GRM4 [PMID 14734786].
- Found in complexes with one another: AVP, GRM4 [PMID 14734786].
- Found in complexes with one another: BDNF, GRM4 [PMID 14734786].
- Found in complexes with one another: BMP10, GRM4 [PMID 14734786].
- Found in complexes with one another: BMP15, GRM4 [PMID 14734786].
- Found in complexes with one another: BMP2, GRM4 [PMID 14734786].
- Found in complexes with one another: BMP3, GRM4 [PMID 14734786].
- Found in complexes with one another: BMP4, GRM4 [PMID 14734786].
- Found in complexes with one another: BMP5, GRM4 [PMID 14734786].
- Found in complexes with one another: BMP6, GRM4 [PMID 14734786].
- Found in complexes with one another: BMP7, GRM4 [PMID 14734786].
- Found in complexes with one another: BMP8B, GRM4 [PMID 14734786].
- Found in complexes with one another: BTC, GRM4 [PMID 14734786].
- Found in complexes with one another: CALCA, GRM4 [PMID 14734786].
- Found in complexes with one another: CALCB, GRM4 [PMID 14734786].
- Found in complexes with one another: CCK, GRM4 [PMID 14734786].
- Found in complexes with one another: CD40LG, GRM4 [PMID 14734786].
- Found in complexes with one another: CD80, GRM4 [PMID 14734786].
- Found in complexes with one another: CD86, GRM4 [PMID 14734786].
- Found in complexes with one another: CGA, GRM4 [PMID 14734786].
- Found in complexes with one another: CRH, GRM4 [PMID 14734786].
- Found in complexes with one another: CSF2, GRM4 [PMID 14734786].
- Found in complexes with one another: CSF3, GRM4 [PMID 14734786].
- Found in complexes with one another: CXCL8, GRM4 [PMID 14734786].
- Found in complexes with one another: DBI, GRM4 [PMID 14734786].
- Found in complexes with one another: DHH, GRM4 [PMID 14734786].
- Found in complexes with one another: DLL1, GRM4 [PMID 14734786].
- Found in complexes with one another: DLL3, GRM4 [PMID 14734786].
- Found in complexes with one another: DLL4, GRM4 [PMID 14734786].
- Found in complexes with one another: EDN1, GRM4 [PMID 14734786].
- Found in complexes with one another: EDN2, GRM4 [PMID 14734786].
- Found in complexes with one another: EDN3, GRM4 [PMID 14734786].
- Found in complexes with one another: EGF, GRM4 [PMID 14734786].
- Found in complexes with one another: EPO, GRM4 [PMID 14734786].
- Found in complexes with one another: EREG, GRM4 [PMID 14734786].
- Found in complexes with one another: FASLG, GRM4 [PMID 14734786].
- Found in complexes with one another: FGF1, GRM4 [PMID 14734786].
- Found in complexes with one another: FGF10, GRM4 [PMID 14734786].
- Found in complexes with one another: FGF11, GRM4 [PMID 14734786].
- Found in complexes with one another: FGF13, GRM4 [PMID 14734786].
- Found in complexes with one another: FGF14, GRM4 [PMID 14734786].
- Found in complexes with one another: FGF16, GRM4 [PMID 14734786].
- Found in complexes with one another: FGF17, GRM4 [PMID 14734786].
- Found in complexes with one another: FGF18, GRM4 [PMID 14734786].
- Found in complexes with one another: FGF19, GRM4 [PMID 14734786].
- Found in complexes with one another: FGF2, GRM4 [PMID 14734786].
- Found in complexes with one another: FGF20, GRM4 [PMID 14734786].
- Found in complexes with one another: FGF21, GRM4 [PMID 14734786].
- Found in complexes with one another: FGF22, GRM4 [PMID 14734786].
- Found in complexes with one another: FGF23, GRM4 [PMID 14734786].
- Found in complexes with one another: FGF3, GRM4 [PMID 14734786].
- Found in complexes with one another: FGF4, GRM4 [PMID 14734786].
- Found in complexes with one another: FGF5, GRM4 [PMID 14734786].
- Found in complexes with one another: FGF6, GRM4 [PMID 14734786].
- Found in complexes with one another: FGF7, GRM4 [PMID 14734786].
- Found in complexes with one another: FGF8, GRM4 [PMID 14734786].
- Found in complexes with one another: FGF9, GRM4 [PMID 14734786].
- Found in complexes with one another: FSHB, GRM4 [PMID 14734786].
- Found in complexes with one another: GAL, GRM4 [PMID 14734786].
- Found in complexes with one another: GAST, GRM4 [PMID 14734786].
- Found in complexes with one another: GCG, GRM4 [PMID 14734786].
- Found in complexes with one another: GDF10, GRM4 [PMID 14734786].
- Found in complexes with one another: GDF11, GRM4 [PMID 14734786].
- Found in complexes with one another: GDF2, GRM4 [PMID 14734786].
- Found in complexes with one another: GDF3, GRM4 [PMID 14734786].
- Found in complexes with one another: GDF5, GRM4 [PMID 14734786].
- Found in complexes with one another: GDF6, GRM4 [PMID 14734786].
- Found in complexes with one another: GDF7, GRM4 [PMID 14734786].
- Found in complexes with one another: GDF9, GRM4 [PMID 14734786].
- Found in complexes with one another: GDNF, GRM4 [PMID 14734786].
- Found in complexes with one another: GH1, GRM4 [PMID 14734786].
- Found in complexes with one another: GHRH, GRM4 [PMID 14734786].
- Found in complexes with one another: GIP, GRM4 [PMID 14734786].
- Found in complexes with one another: GNRH1, GRM4 [PMID 14734786].
- Found in complexes with one another: GRM4, GRP [PMID 14734786].
- Found in complexes with one another: GRM4, HBEGF [PMID 14734786].
- Found in complexes with one another: GRM4, HGF [PMID 14734786].
- Found in complexes with one another: GRM4, IFNA1 [PMID 14734786].
- Found in complexes with one another: GRM4, IFNA10 [PMID 14734786].
- Found in complexes with one another: GRM4, IFNA13 [PMID 14734786].
- Found in complexes with one another: GRM4, IFNA14 [PMID 14734786].
- Found in complexes with one another: GRM4, IFNA16 [PMID 14734786].
- Found in complexes with one another: GRM4, IFNA17 [PMID 14734786].
- Found in complexes with one another: GRM4, IFNA2 [PMID 14734786].
- Found in complexes with one another: GRM4, IFNA21 [PMID 14734786].
- Found in complexes with one another: GRM4, IFNA4 [PMID 14734786].
- Found in complexes with one another: GRM4, IFNA5 [PMID 14734786].
- Found in complexes with one another: GRM4, IFNA6 [PMID 14734786].
- Found in complexes with one another: GRM4, IFNA7 [PMID 14734786].
- Found in complexes with one another: GRM4, IFNA8 [PMID 14734786].
- Found in complexes with one another: GRM4, IFNB1 [PMID 14734786].
- Found in complexes with one another: GRM4, IFNG [PMID 14734786].
- Found in complexes with one another: GRM4, IFNW1 [PMID 14734786].
- Found in complexes with one another: GRM4, IGF1 [PMID 14734786].
- Found in complexes with one another: GRM4, IGF2 [PMID 14734786].
- Found in complexes with one another: GRM4, IHH [PMID 14734786].
- Found in complexes with one another: GRM4, IL10 [PMID 14734786].
- Found in complexes with one another: GRM4, IL11 [PMID 14734786].
- Found in complexes with one another: GRM4, IL12A [PMID 14734786].
- Found in complexes with one another: GRM4, IL12B [PMID 14734786].
- Found in complexes with one another: GRM4, IL13 [PMID 14734786].
- Found in complexes with one another: GRM4, IL15 [PMID 14734786].
- Found in complexes with one another: GRM4, IL16 [PMID 14734786].
- Found in complexes with one another: GRM4, IL17A [PMID 14734786].
- Found in complexes with one another: GRM4, IL18 [PMID 14734786].
- Found in complexes with one another: GRM4, IL1A [PMID 14734786].
- Found in complexes with one another: GRM4, IL1B [PMID 14734786].
- Found in complexes with one another: GRM4, IL3 [PMID 14734786].
- Found in complexes with one another: GRM4, IL4 [PMID 14734786].
- Found in complexes with one another: GRM4, IL5 [PMID 14734786].
- Found in complexes with one another: GRM4, IL6 [PMID 14734786].
- Found in complexes with one another: GRM4, IL7 [PMID 14734786].
- Found in complexes with one another: GRM4, IL9 [PMID 14734786].
- Found in complexes with one another: GRM4, INHA [PMID 14734786].
- Found in complexes with one another: GRM4, INHBA [PMID 14734786].
- Found in complexes with one another: GRM4, INHBB [PMID 14734786].
- Found in complexes with one another: GRM4, INHBC [PMID 14734786].
- Found in complexes with one another: GRM4, INHBE [PMID 14734786].
- Found in complexes with one another: GRM4, INS [PMID 14734786].
- Found in complexes with one another: GRM4, JAG1 [PMID 14734786].
- Found in complexes with one another: GRM4, JAG2 [PMID 14734786].
- Found in complexes with one another: GRM4, KITLG [PMID 14734786].
- Found in complexes with one another: GRM4, KNG1 [PMID 14734786].
- Found in complexes with one another: GRM4, LEP [PMID 14734786].
- Found in complexes with one another: GRM4, LHB [PMID 14734786].
- Found in complexes with one another: GRM4, LIF [PMID 14734786].
- Found in complexes with one another: GRM4, LTA [PMID 14734786].
- Found in complexes with one another: GRM4, MLN [PMID 14734786].
- Found in complexes with one another: GRM4, MSTN [PMID 14734786].
- Found in complexes with one another: GRM4, NDP [PMID 14734786].
- Found in complexes with one another: GRM4, NGF [PMID 14734786].
- Found in complexes with one another: GRM4, NODAL [PMID 14734786].
- Found in complexes with one another: GRM4, NPPA [PMID 14734786].
- Found in complexes with one another: GRM4, NPY [PMID 14734786].
- Found in complexes with one another: GRM4, NRG1 [PMID 14734786].
- Found in complexes with one another: GRM4, NRG2 [PMID 14734786].
- Found in complexes with one another: GRM4, NRG3 [PMID 14734786].
- Found in complexes with one another: GRM4, NRG4 [PMID 14734786].
- Found in complexes with one another: GRM4, NTF3 [PMID 14734786].
- Found in complexes with one another: GRM4, NTF4 [PMID 14734786].
- Found in complexes with one another: GRM4, OXT [PMID 14734786].
- Found in complexes with one another: GRM4, PDGFA [PMID 14734786].
- Found in complexes with one another: GRM4, PDGFB [PMID 14734786].
- Found in complexes with one another: GRM4, POMC [PMID 14734786].
- Found in complexes with one another: GRM4, PPY [PMID 14734786].
- Found in complexes with one another: GRM4, PRL [PMID 14734786].
- Found in complexes with one another: GRM4, PRLH [PMID 14734786].
- Found in complexes with one another: GRM4, PYY [PMID 14734786].
- Found in complexes with one another: GRM4, SCT [PMID 14734786].
- Found in complexes with one another: GRM4, SHH [PMID 14734786].
- Found in complexes with one another: GRM4, SST [PMID 14734786].
- Found in complexes with one another: GRM4, TAC1 [PMID 14734786].
- Found in complexes with one another: GRM4, TAC3 [PMID 14734786].
- Found in complexes with one another: GRM4, TGFA [PMID 14734786].
- Found in complexes with one another: GRM4, TGFB1 [PMID 14734786].
- Found in complexes with one another: GRM4, TGFB2 [PMID 14734786].
- Found in complexes with one another: GRM4, TGFB3 [PMID 14734786].
- Found in complexes with one another: GRM4, THPO [PMID 14734786].
- Found in complexes with one another: GRM4, TNF [PMID 14734786].
- Found in complexes with one another: GRM4, TNFSF10 [PMID 14734786].
- Found in complexes with one another: GRM4, TRH [PMID 14734786].
- Found in complexes with one another: GRM4, TSHB [PMID 14734786].
- Found in complexes with one another: GRM4, TXLNA [PMID 14734786].
- Found in complexes with one another: GRM4, VEGFA [PMID 14734786].
- Found in complexes with one another: GRM4, VEGFB [PMID 14734786].
- Found in complexes with one another: GRM4, VEGFC [PMID 14734786].
- Found in complexes with one another: GRM4, VEGFD [PMID 14734786].
- Found in complexes with one another: GRM4, VIP [PMID 14734786].
- Found in complexes with one another: GRM4, WNT1 [PMID 14734786].
- Found in complexes with one another: GRM4, WNT10A [PMID 14734786].
- Found in complexes with one another: GRM4, WNT10B [PMID 14734786].
- Found in complexes with one another: GRM4, WNT11 [PMID 14734786].
- Found in complexes with one another: GRM4, WNT16 [PMID 14734786].
- Found in complexes with one another: GRM4, WNT2 [PMID 14734786].
- Found in complexes with one another: GRM4, WNT2B [PMID 14734786].
- Found in complexes with one another: GRM4, WNT3 [PMID 14734786].
- Found in complexes with one another: GRM4, WNT3A [PMID 14734786].
- Found in complexes with one another: GRM4, WNT4 [PMID 14734786].
- Found in complexes with one another: GRM4, WNT5A [PMID 14734786].
- Found in complexes with one another: GRM4, WNT5B [PMID 14734786].
- Found in complexes with one another: GRM4, WNT6 [PMID 14734786].
- Found in complexes with one another: GRM4, WNT7A [PMID 14734786].
- Found in complexes with one another: GRM4, WNT7B [PMID 14734786].
- Found in complexes with one another: GRM4, WNT8A [PMID 14734786].
- Found in complexes with one another: GRM4, WNT8B [PMID 14734786].
- Found in complexes with one another: GRM4, WNT9A [PMID 14734786].
- Found in complexes with one another: GRM4, WNT9B [PMID 14734786].
- Found in complexes with one another: GNAI1, GNB3, GNGT2, GRM5 [PMID 11672421, 14734786].
- Found in complexes with one another: GNAI2, GNB5, GRM5 [PMID 11672421, 14734786].
- Found in complexes with one another: AGT, GRM5 [PMID 14734786].
- Found in complexes with one another: AREG, GRM5 [PMID 14734786].
- Found in complexes with one another: AVP, GRM5 [PMID 14734786].
- Found in complexes with one another: BDNF, GRM5 [PMID 14734786].
- Found in complexes with one another: BMP10, GRM5 [PMID 14734786].
- Found in complexes with one another: BMP15, GRM5 [PMID 14734786].
- Found in complexes with one another: BMP2, GRM5 [PMID 14734786].
- Found in complexes with one another: BMP3, GRM5 [PMID 14734786].
- Found in complexes with one another: BMP4, GRM5 [PMID 14734786].
- Found in complexes with one another: BMP5, GRM5 [PMID 14734786].
- Found in complexes with one another: BMP6, GRM5 [PMID 14734786].
- Found in complexes with one another: BMP7, GRM5 [PMID 14734786].
- Found in complexes with one another: BMP8B, GRM5 [PMID 14734786].
- Found in complexes with one another: BTC, GRM5 [PMID 14734786].
- Found in complexes with one another: CALCA, GRM5 [PMID 14734786].
- Found in complexes with one another: CALCB, GRM5 [PMID 14734786].
- Found in complexes with one another: CCK, GRM5 [PMID 14734786].
- Found in complexes with one another: CD40LG, GRM5 [PMID 14734786].
- Found in complexes with one another: CD80, GRM5 [PMID 14734786].
- Found in complexes with one another: CD86, GRM5 [PMID 14734786].
- Found in complexes with one another: CGA, GRM5 [PMID 14734786].
- Found in complexes with one another: CRH, GRM5 [PMID 14734786].
- Found in complexes with one another: CSF2, GRM5 [PMID 14734786].
- Found in complexes with one another: CSF3, GRM5 [PMID 14734786].
- Found in complexes with one another: CXCL8, GRM5 [PMID 14734786].
- Found in complexes with one another: DBI, GRM5 [PMID 14734786].
- Found in complexes with one another: DHH, GRM5 [PMID 14734786].
- Found in complexes with one another: DLL1, GRM5 [PMID 14734786].
- Found in complexes with one another: DLL3, GRM5 [PMID 14734786].
- Found in complexes with one another: DLL4, GRM5 [PMID 14734786].
- Found in complexes with one another: EDN1, GRM5 [PMID 14734786].
- Found in complexes with one another: EDN2, GRM5 [PMID 14734786].
- Found in complexes with one another: EDN3, GRM5 [PMID 14734786].
- Found in complexes with one another: EGF, GRM5 [PMID 14734786].
- Found in complexes with one another: EPO, GRM5 [PMID 14734786].
- Found in complexes with one another: EREG, GRM5 [PMID 14734786].
- Found in complexes with one another: FASLG, GRM5 [PMID 14734786].
- Found in complexes with one another: FGF1, GRM5 [PMID 14734786].